Relations of Homo sapiens CYP4B1 in Recon X, through Pathway Commons
Pathway Commons derived these pairs by rule from the database's reactions. Any PMIDs belong to those reactions, and may not test the pair.

CYP4B1 catalyses a step that follows the step catalysed by ACSL1 [PMID 9694844, 9784915]; ACSL3 [PMID 9694844, 9784915]; ACSL4 [PMID 9694844, 9784915]; ACSL5 [PMID 9694844, 9784915]; EPHX1; HSD17B2 [PMID 8099587, 9380738]; HSD17B7 [PMID 9380738, 12732193]; SLC27A2 [PMID 9694844, 9784915]; STS [PMID 2668275, 6957717, 10337002, 12038704].
CYP4B1 catalyses a step that precedes the step catalysed by ACSL1 [PMID 9694844, 9784915]; ACSL3 [PMID 9694844, 9784915]; ACSL4 [PMID 9694844, 9784915]; ACSL5 [PMID 9694844, 9784915]; EPHX1; SLC27A2 [PMID 9694844, 9784915].
CYP4B1 controls consumption of 17beta-estradiol [PMID 9380738]; arachidonate [PMID 8651708, 15006160]; benzo[a]pyrene; dibenzo[a,l]pyrene; estrone [PMID 10337002, 12038704].
CYP4B1 controls production of 11,12-EET [PMID 8651708]; 14,15-EET [PMID 8651708]; 16alpha-hydroxyestrone [PMID 10337002, 12038704]; 2-hydroxy-17beta-estradiol [PMID 9380738]; 5,6-EET [PMID 8651708]; 8,9-EET [PMID 8651708]; FAD [PMID 8651708].